Rex regulon
Actinosynnema mirum DSM 43827, RegPrecise 3

Biological process: Energy metabolism
Effector: NADH
Regulator family: Rex
Regulator locus tag: Amir_6731
Regulog: Rex - Actinomycetales
Regulator type: Transcription factor
Regulation mode: repressor
Size: 20 genes in 4 operons
Method: comparative genomics reconstruction; positions are relative to the first gene's start codon

Regulated operons:
- whiB. Site: TCGTGAAAGCATTCACAA at -85 (score 6.1). Genes: whiB (Amir_6289): WhiB-family transcriptional regulator involved in differentiation and sporulation.
- COG0644. Site: TTGTGAACAAGTGCACAA at -27 (score 5.4). Genes: COG0644 (Amir_6683): putative NAD-dependent reductase, COG0644.
- nuoA-nuoB-nuoCD-nuoCD-nuoE-nuoF-nuoG-nuoH-nuoI-nuoJ-nuoK-nuoL-nuoM-nuoN. Sites: ATGTGAATCACTTCACAA at -167 (score 5.4); TTGTGAAGGCTTTCACAA at -135 (score 6.1). Genes: nuoA (Amir_6682): NADH ubiquinone oxidoreductase chain A (EC 1.6.5.3); nuoB (Amir_6681): NADH-ubiquinone oxidoreductase chain B (EC 1.6.5.3); nuoCD (Amir_6680): NADH-ubiquinone oxidoreductase chain C, chainD (EC 1.6.5.3); nuoCD (Amir_6679): NADH-ubiquinone oxidoreductase chain C, chainD (EC 1.6.5.3); nuoE (Amir_6678): NADH-ubiquinone oxidoreductase chain E (EC 1.6.5.3); nuoF (Amir_6677): NADH-ubiquinone oxidoreductase chain F (EC 1.6.5.3); nuoG (Amir_6676): NADH-ubiquinone oxidoreductase chain G (EC 1.6.5.3); nuoH (Amir_6675): NADH-ubiquinone oxidoreductase chain H (EC 1.6.5.3); nuoI (Amir_6674): NADH-quinone oxidoreductase, chain I; nuoJ (Amir_6673): NADH-ubiquinone oxidoreductase chain J (EC 1.6.5.3); nuoK (Amir_6672): NADH-ubiquinone oxidoreductase chain K (EC 1.6.5.3); nuoL (Amir_6671): NADH-ubiquinone oxidoreductase chain L (EC 1.6.5.3); nuoM (Amir_6670): NADH-ubiquinone oxidoreductase chain M (EC 1.6.5.3); nuoN (Amir_6669): NADH-ubiquinone oxidoreductase chain N (EC 1.6.5.3).
- rex-hemA-hemC-hemD. Site: TTGTGCGTGCGTTCACAA at -95 (score 5.3). Genes: rex (Amir_6731): Redox-sensitive transcriptional regulator Rex; hemA (Amir_6730): Glutamyl-tRNA reductase (EC 1.2.1.70); hemC (Amir_6729): Porphobilinogen deaminase (EC 2.5.1.61); hemD (Amir_6728): Uroporphyrinogen-III methyltransferase (EC 2.1.1.107) / Uroporphyrinogen-III synthase (EC 4.2.1.75).
